MNXR196389: 6-deoxy-6-sulfo-D-glucopyranose aldose-ketose-isomerase

Reaction: 6-deoxy-6-sulfo-D-fructose (MNXM145745) = 6-sulfo-beta-D-quinovose (MNXM746915)
Mass and charge balanced.
Compounds:
- 6-deoxy-6-sulfo-D-fructose (MNXM145745; chebi:77133), C6H11O8S, charge -1, SMILES O=S(=O)([O-])C[C@H]1OC(O)(CO)[C@@H](O)[C@@H]1O
- 6-sulfo-beta-D-quinovose (MNXM746915; chebi:142957), C6H11O8S, charge -1, SMILES O=S(=O)([O-])C[C@H]1O[C@@H](O)[C@H](O)[C@@H](O)[C@@H]1O
EC numbers: 5.3.1.31 (sulfoquinovose isomerase)

The same reaction in each source database:
- KEGG R10765 (6-deoxy-6-sulfo-D-glucopyranose aldose-ketose-isomerase): 6-Sulfo-beta-D-quinovose <=> 6-Deoxy-6-sulfo-D-fructose
- MetaCyc RXN-15296: 6-sulfo-beta-D-quinovose => 6-deoxy-6-sulfo-D-fructose
- Rhea 40439: 6-sulfo-beta-D-quinovose = 6-deoxy-6-sulfo-D-fructose
